Ankrah2021 - Genome scale metabolic model of Drosophila gut microbe Acetobacter pomorum (BioModels MODEL2002040003): Leucine biosynthesis
Organism: Acetobacter pomorum
6 reactions and 5 genes.

1. 2-isopropylmalate synthase, EC 2.3.3.13
   3-Methyl-2-oxobutanoate + Acetyl-CoA + H2O => 3-Carboxy-3-hydroxy-4-methylpentanoate + Coenzyme A + H+  (cytoplasm)
   Genes: ApDm4_2481

2. 2-isopropylmalate hydratase, EC 4.2.1.33
   3-Carboxy-3-hydroxy-4-methylpentanoate <=> 2-Isopropylmaleate + H2O  (cytoplasm)
   Genes: ApDm4_0068 and ApDm4_0069

3. 3-isopropylmalate dehydratase, EC 4.2.1.33
   2-Isopropylmaleate + H2O <=> 3-Carboxy-2-hydroxy-4-methylpentanoate  (cytoplasm)
   Genes: ApDm4_0068 and ApDm4_0069

4. 3-isopropylmalate dehydrogenase, EC 1.1.1.85
   3-Carboxy-2-hydroxy-4-methylpentanoate + Nicotinamide adenine dinucleotide => 3-Carboxy-4-methyl-2-oxopentanoate + H+ + Nicotinamide adenine dinucleotide - reduced  (cytoplasm)
   Genes: ApDm4_0070

5. 2-Oxo-4-methyl-3-carboxypentanoate decarboxylation, EC 1.1.1.85
   3-Carboxy-4-methyl-2-oxopentanoate + H+ => 4-Methyl-2-oxopentanoate + CO2  (cytoplasm)
   Genes: ApDm4_0070

6. Leucine transaminase, EC 2.6.1.42
   4-Methyl-2-oxopentanoate + L-Glutamate <=> 2-Oxoglutarate + L-Leucine  (cytoplasm)
   Genes: ApDm4_2145